Reaction: divinyl chlorophyllide a + NADP(+) = 2 H(+) + NADPH + Divinylprotochlorophyllide
Mass and charge balanced.
Compounds:
- divinyl chlorophyllide a (MNXM1107681; chebi:38259), C35H32MgN4O5, charge 0, SMILES C=CC1=C(C)C2=CC3=[N+]4C(=C5C6=C(C(=O)[C@@H]5C(=O)OC)C(C)=C5C=C7C(C=C)=C(C)C8=[N+]7[Mg-2]4(N2C1=C8)N56)[C@@H](CCC(=O)O)[C@@H]3C
- NADP(+) (MNXM5; chebi:58349), C21H25N7O17P3, charge -3, SMILES NC(=O)C1=CC=C[N+]([C@@H]2O[C@H](COP(=O)([O-])OP(=O)([O-])OC[C@H]3O[C@@H](N4C=NC5=C4N=CN=C5N)[C@H](OP(=O)([O-])[O-])[C@@H]3O)[C@@H](O)[C@H]2O)=C1
- H(+) (MNXM1; mnx:PROTON), H, charge 1, SMILES [H+]
- NADPH (MNXM738702; chebi:57783), C21H26N7O17P3, charge -4, SMILES NC(=O)C1=CN([C@@H]2O[C@H](COP(=O)([O-])OP(=O)([O-])OC[C@H]3O[C@@H](N4C=NC5=C4N=CN=C5N)[C@H](OP(=O)([O-])[O-])[C@@H]3O)[C@@H](O)[C@H]2O)C=CC1
- Divinylprotochlorophyllide (MNXM741308; seedM:cpd08631), C35H29MgN4O5, charge -1, SMILES C=CC1=C(C)C2=N/C1=C\C1=C(C)C3=C4/C(=C5\N=C(/C=C6/C(C)=C(C=C)/C(=C/2)N6[Mg]N14)C(C)=C5CCC(=O)[O-])[C@@H](C(=O)OC)C3=O

The same reaction in each source database:
- ModelSEED: NADP + Divinyl chlorophyllide a = NADPH + H+ + Divinylprotochlorophyllide
- ModelSEED: NADPH + H+ + Divinylprotochlorophyllide = NADP + Divinyl chlorophyllide a

Names: chlorophyllide-a:NADP+ 7,8-oxidoreductase; R06286; RXN-5285.d; protochlorophyllide reductase
EC numbers: 1.3.1.33 (protochlorophyllide reductase)
Source identifiers: ModelSEED rxn04162, ModelSEED rxn28309
MetaNetX MNXR151310
